Xenobiotic degradation in Pseudideonella sakaiensis (Ideonella sakaiensis)

Class: Xenobiotic degradation

Member: Poly(ethylene terephthalate) hydrolase, gene ISF6_4831, UniProt A0A0K8P6T7, EC 3.1.1.101
  (ethylene terephthalate)(n) + H2O => (ethylene terephthalate)(n-1) + 4-[(2-hydroxyethoxy)carbonyl]benzoate + H(+) [RHEA:49528] PMID:26965627, PMID:29235460, PMID:29374183, PMID:29603535, PMID:29666242, PMID:32269349
  (2,5-ethylene furandicarboxylate)(n) + 2 H2O = (2,5-ethylene furandicarboxylate)(n-1) + 2,5-dicarboxyfuran + ethylene glycol + 2 H(+) [RHEA:42648] PMID:29666242
  an acetyl ester + H2O = an aliphatic alcohol + acetate + H(+) [RHEA:12957] PMID:26965627, PMID:30502092
  a butanoate ester + H2O = an aliphatic alcohol + butanoate + H(+) [RHEA:47348] PMID:26965627, PMID:30502092
  a hexanoate ester + H2O = an aliphatic alcohol + hexanoate + H(+) [RHEA:47352] PMID:26965627, PMID:30502092
  an octanoate ester + H2O = an aliphatic alcohol + octanoate + H(+) [RHEA:47356] PMID:26965627, PMID:30502092
  a dodecanoate ester + H2O = an aliphatic alcohol + dodecanoate + H(+) [RHEA:47364] PMID:30502092
  Regulation: Salts and glycerol enhance the enzymatic activity in vitro towards pNP-esters, while detergents and organic solvents reduce the enzymatic activity.
  Location: Secreted
  Evidence for the pathway: curator inference (PMID:26965627)
